A drug

[Properties]
- Formula: C24H40O4
- Exact mass: 392.2927
- Mol weight: 392.57

[Efficacy]
- Choleretic, Cytolytic

This drug is Deoxycholic acid (NF/INN).
KEGG drug D10781
Also called: Kybella (TN)

[Classification]
- Anatomical Therapeutic Chemical (ATC) classification > D DERMATOLOGICALS > D11 OTHER DERMATOLOGICAL PREPARATIONS > D11A OTHER DERMATOLOGICAL PREPARATIONS > D11AX Other dermatologicals > D11AX24 Deoxycholic acid
- USP drug classification > Dermatological Agents > Dermatological Agents, Other > Dermatological Agents, Miscellaneous > Deoxycholic Acid
- New drug approvals in the USA [br08319.html] > New molecular entities and new therapeutic biological products
- New drug approvals in the USA, Europe and Japan [br08328.html] > Approval dates by FDA, EMA and PMDA

[Comment]
- Bile acid
- Reduction of localized subcutaneous fat deposits
- Improvement in the appearance of moderate to severe convexity or fullness associated with submental fat
- Same as: C04483
- ATC code: D11AX24
- Product: D10781<US>

[Cross-references]
- CAS: 83-44-3
- PubChem: 313046639
- PDB-CCD: DXC[PDBj]
